Candidate Homo sapiens genes, from OCR of the figure and alias matching: MTOR, SQSTM1, ATG5

Caption: Schematic diagram of the mechanism of the protective effect of spermine against high glucose-induced diabetic podocyte injury. ODC, ornithine decarboxylase; SSAT, spermidine/spermine N1-acetyltransferase; Atg5, autophagy protein 5; LC3, microtube-associated proteins 1A/1B light chain 3.
Paper: Exogenous spermine attenuates diabetic kidney injury in rats by inhibiting AMPK/mTOR signaling pathway. Xinying Zhang, et al. Int J Mol Med. 2021 Mar;47(3):27. PMC7895520, Figure 7
Pathway figure: Mechanism of the protective effect of spermine against high glucose-induced diabetic podocyte injury
